Reaction: hydroxyatrazine (MNXM1102007) + H(+) (MNXM1) + H2O (WATER) = N-isopropylammelide (MNXM1102146) + ethylamine (MNXM924)
Mass and charge balanced.

The same reaction in each source database:
- KEGG: Hydroxyatrazine + H2O <=> N-Isopropylammelide + Ethylamine
- MetaCyc: H+ + hydroxyatrazine + H2O => N-isopropylammelide + ethylamine
- Rhea: hydroxyatrazine + H2O + H(+) = N-isopropylammelide + ethylamine
- SABIO-RK: H2O + Hydroxyatrazine = Ethylamine + N-Isopropylammelide
- ModelSEED: H2O + H+ + Hydroxyatrazine = Ethylamine + N-Isopropylammelide

Names: 4-(ethylamino)-2-hydroxy-6-(isopropylamino)-1,3,5-triazine ethylaminohydrolase; 4-(Ethylamino)-2-hydroxy-6-(isopropylamino)-1,3,5-triazine ethylaminohydrolase; 4-(Ethylamino)-2-hydroxy-6-(isopropylamino)-1,3,5-triazine; AtzB; R05559; hydroxyatrazine ethylaminohydrolase; hydroxydechloroatrazine ethylaminohydrolase
EC numbers: 3.5.4.43 (hydroxydechloroatrazine ethylaminohydrolase); 3.5.99.3 (Transferred entry: 3.5.4.43)
Source identifiers: KEGG R05559, MetaCyc R122-RXN, Rhea 23092, SABIO-RK 5162, ModelSEED rxn03845
MetaNetX MNXR189546
